BMP4 (Homo sapiens): relations recorded in Comparative Toxicogenomics Database
Gene-to-gene relations here were derived automatically, often by joining two papers through a shared chemical. They need not mean that one gene acts on the other.

BMP4 changes the state of ELF5 [PMID 25670856].
BMP4 controls expression of A2M [PMID 34480604]; ABCC1 [PMID 34480604]; ACSL5 [PMID 34480604]; ACTA2; ACTN2 [PMID 34480604]; AFP [PMID 34480604]; ALB [PMID 34480604]; ALDOA [PMID 34480604]; AMHR2 [PMID 34480604]; ANXA1 [PMID 34480604]; APOA1 [PMID 34480604]; ASCL1 [PMID 34480604]; BMP5 [PMID 34480604]; CD68 [PMID 35267148]; CDC20 [PMID 34480604]; CDH10 [PMID 34480604]; CEACAM6 [PMID 34480604]; CIDEC [PMID 34480604]; COL3A1 [PMID 34480604]; CRYAB [PMID 34480604]; CSF2 [PMID 35267148]; CYP24A1 [PMID 34480604]; CYP26B1 [PMID 34480604]; CYP3A5 [PMID 34480604]; DCC [PMID 34480604].
BMP4 controls expression of DCN [PMID 34480604]; DCX [PMID 34480604]; DHRS9 [PMID 34480604]; DNAJB1 [PMID 34480604]; EBF3 [PMID 34480604]; ECSCR [PMID 34480604]; EGLN3 [PMID 34480604]; ELAVL3 [PMID 34480604]; ELAVL4 [PMID 34480604]; EMX2 [PMID 34480604]; ESRG [PMID 34480604]; FABP1 [PMID 34480604]; FAH [PMID 34480604]; FBXO32 [PMID 34480604]; FGB [PMID 34480604]; FGF7 [PMID 34480604]; FGG [PMID 34480604]; FLRT3 [PMID 34480604]; FLT1 [PMID 34480604]; FOXD3 [PMID 34480604]; FOXG1 [PMID 34480604]; GADD45A [PMID 34480604]; GATA6 [PMID 34480604]; GCLC [PMID 34480604]; GCLM [PMID 34480604].
BMP4 controls expression of GPR183 [PMID 34480604]; GPX2 [PMID 34480604]; GREM1; GRIA2 [PMID 34480604]; GRIA3 [PMID 34480604]; GSTA1 [PMID 34480604]; GSTA2 [PMID 34480604]; GSTO1 [PMID 34480604]; GSTP1 [PMID 34480604]; GUCY1A1 [PMID 34480604]; H2BC14 [PMID 34480604]; HAND2 [PMID 34480604]; HAVCR1 [PMID 34480604]; HES5 [PMID 34480604]; HMGCS2 [PMID 34480604]; HMOX1 [PMID 34480604]; HOPX [PMID 35267148]; HOXA1 [PMID 34480604]; HOXA2 [PMID 34480604]; HOXB3 [PMID 34480604]; HOXD4 [PMID 34480604]; HOXD8 [PMID 34480604]; HSD3B1 [PMID 34480604]; ID1; IFI44 [PMID 34480604].
BMP4 controls expression of IGFBP7 [PMID 34480604]; IL1R1 [PMID 34480604]; ISL1 [PMID 34480604]; KEAP1 [PMID 34480604]; KRT18 [PMID 30397335]; KRT6A [PMID 34480604]; LCK [PMID 34480604]; LEF1 [PMID 34480604]; LUM [PMID 34480604]; MAFG [PMID 34480604]; MLIP [PMID 34480604]; MMP1 [PMID 34480604]; MPZL1 [PMID 34480604]; MUC1 [PMID 35267148]; MUC5AC [PMID 35267148]; MYL4 [PMID 34480604]; NEUROG2 [PMID 34480604]; NKX2-1 [PMID 35267148]; NQO1 [PMID 34480604]; NR2F1 [PMID 34480604]; NR2F2 [PMID 34480604]; OLIG2 [PMID 34480604]; OTX2 [PMID 34480604]; PDE1A [PMID 34480604]; PLN [PMID 34480604].
BMP4 controls expression of POU5F1 [PMID 34480604]; PPARG [PMID 35267148]; RARA [PMID 34480604]; RBM20 [PMID 34480604]; RRAD [PMID 34480604]; RUNX2 [PMID 36453845]; SCARB1 [PMID 34480604]; SCN2A [PMID 34480604]; SEMA3C [PMID 34480604]; SERPINA1 [PMID 34480604]; SFRP2 [PMID 34480604]; SFTPC [PMID 35267148]; SH3BP5 [PMID 34480604]; SLCO2B1 [PMID 34480604]; SMAD4 [PMID 36453845]; SMAD6; SOST; SOX1 [PMID 34480604]; SOX2 [PMID 34480604]; SOX9 [PMID 35267148]; SP7 [PMID 36453845]; SPTSSB [PMID 34480604]; SQSTM1 [PMID 34480604]; SRXN1 [PMID 34480604]; STMN2 [PMID 34480604].
BMP4 controls expression of TBX2 [PMID 34480604]; TF [PMID 34480604]; TFAP2A [PMID 19060333, 26839343, 26934293, 28886367, 34480604]; TFAP2B [PMID 34480604]; TM4SF4 [PMID 34480604]; TP63 [PMID 30397335]; TTF1 [PMID 35267148]; TTR [PMID 34480604]; TXNRD1 [PMID 34480604]; UGT2A3 [PMID 34480604]; VCAM1 [PMID 34480604]; VGLL1 [PMID 34480604]; VTN [PMID 34480604]; ZFAND2A [PMID 34480604].
BMP4 has its expression controlled by AGT; BMP2; CTNNB1 [PMID 23333577]; ESR2 [PMID 20404318]; NOG [PMID 27188386]; NR1I2 [PMID 21127053]; WNT3A.
BMP4 is affected by (-)-epigallocatechin 3-gallate [PMID 22079256]; 17beta-estradiol [PMID 14699072, 20404318, 22574217, 23144751, 26921789, 31646340 and 1 more]; 2,3,7,8-tetrachlorodibenzodioxine [PMID 16054899, 17586704, 18691609, 19684285, 19770486, 19933214 and 6 more]; 3-Nitrobenzanthrone [PMID 34036453]; 8-Br-cAMP [PMID 22079614]; Arsenic [PMID 12773770, 32525701]; CGP 52608 [PMID 28238834]; Ca ++ [PMID 18369157]; Delta(9)-tetrahydrocannabinol [PMID 29691375]; N(alpha)-methyl-L-tryptophan [PMID 31054353]; N-[2-(4-bromocinnamylamino)ethyl]isoquinoline-5-sulfonamide [PMID 34070360]; N-methyl-N'-nitro-N-nitrosoguanidine [PMID 12773770]; Phosphorus [PMID 17715259]; Resveratrol [PMID 25888808]; S-(1,2-dichlorovinyl)-L-cysteine [PMID 33725128, 35811015]; Silver [PMID 26014281]; Vitamin E [PMID 19244175]; adenosine [PMID 34070360]; all-trans-retinoic acid [PMID 15268896, 16195406, 17196394, 18703560, 31600526]; aluminium oxide [PMID 19464052]; antimonite [PMID 17400267]; aristolochic acid A [PMID 33212167]; arsenite(3-) [PMID 17400267, 22613031, 31646340]; benzo[a]pyrene [PMID 27901495]; bisphenol A [PMID 22718145, 25181051, 27685785, 30075455, 30903817, 32387340 and 2 more].
BMP4 is affected by bucladesine [PMID 20522807]; cadmium atom [PMID 31646340, 35301059, 36453845]; cadmium dichloride [PMID 12634122]; calcitriol [PMID 15268896]; cannabidiol [PMID 27918106, 33244087]; carbamazepine [PMID 24752500]; casticin [PMID 27862857]; chromium(6+) [PMID 30690063]; cisplatin [PMID 21674241]; cobalt dichloride [PMID 19320972]; cordycepin [PMID 34070360]; cyclosporin A [PMID 21865292, 25562108, 27989131]; cytarabine [PMID 21198554]; dexamethasone [PMID 15268896]; dichromium trioxide [PMID 12634122]; diclofenac [PMID 24752500]; disodium selenite [PMID 23274088, 24383545]; dorsomorphin [PMID 27188386]; doxorubicin [PMID 23956100, 29803840]; fulvestrant [PMID 31646340]; hydrogen peroxide [PMID 12419474, 23562911]; iloprost [PMID 20522807]; lead diacetate [PMID 12634122]; lipopolysaccharide [PMID 35811015]; lithium chloride [PMID 15711924].
BMP4 is affected by mercury dibromide [PMID 26272509, 27188386]; metformin [PMID 37409753]; methylmercury chloride [PMID 23179753, 28001369]; mitomycin C [PMID 12760830]; naringin [PMID 24915843]; nickel sulfate [PMID 22714537]; ochratoxin A [PMID 29098329]; octreotide [PMID 23137853]; paclitaxel [PMID 23956100]; panobinostat [PMID 26272509, 27188386]; paricalcitol [PMID 17715259]; pasireotide [PMID 23137853]; perfluorononanoic acid [PMID 32588087]; phenylmercury acetate [PMID 26272509, 27188386]; potassium chromate [PMID 22079256]; quercetin [PMID 21632981]; rifampicin [PMID 21127053]; rotenone [PMID 29955902]; silicon dioxide [PMID 25895662, 28425640]; sodium arsenite [PMID 12634122, 12760830, 16014739, 19615344, 22714537, 29361514]; sodium dichromate [PMID 12760830]; tert-butyl hydroperoxide [PMID 12419474]; trichostatin A [PMID 23562654, 24935251, 26272509, 27188386]; tyrphostin AG 1478 [PMID 17400267]; urethane [PMID 28818685].
BMP4 is affected by valproic acid [PMID 19136453, 23179753, 23562654, 24383497, 26272509, 27188386 and 3 more]; valsartan [PMID 19225232]; vorinostat [PMID 26272509].
BMP4 is in a complex with MGP; RORA.